Pathway figure: Insulin and IGF1 signaling pathway to promote glucose uptake by GluT3 in neurons (shown) or GlutT4 in muscle (not shown)
Paper: Epigenetic oxidative redox shift (EORS) theory of aging unifies the free radical and insulin signaling theories. Gregory J. Brewer. Exp Gerontol. ;45(3):173-179. PMC2826600, Figure 4
Candidate Homo sapiens genes, from OCR of the figure and alias matching: IGF1, PLTP, MTOR, KEAP1

Caption: Insulin and IGF1 signaling pathway to promote glucose uptake by GluT3 in neurons (shown) or GlutT4 in muscle (not shown). Note redox-sensitive cysteines (yellow dots) in the insulin and IGF1 receptors, in protein tyrosine phosphatase (PTP1b) and in Keap1. In insulin resistance, constitutive phosphorylation (red dots) activates the NOX enzyme which generates higher levels of oxyradicals (3) and NADH is recycled by lactate dehydrogenase (LDH, broken red line). See text for more details.
